N(6),N(6)-dimethyl-L-lysyl(20)-[histone H4] (cpd42910) in ModelSEED biochemistry

Formed in:
- S-Adenosyl-L-methionine + N(6)-methyl-L-lysyl(20)-[histone H4] <=> S-Adenosyl-homocysteine + H+ + N(6),N(6)-dimethyl-L-lysyl(20)-[histone H4] (rxn54856)
Consumed in:
- S-Adenosyl-L-methionine + N(6),N(6)-dimethyl-L-lysyl(20)-[histone H4] <=> S-Adenosyl-homocysteine + H+ + N(6),N(6),N(6)-trimethyl-L-lysyl(20)-[histone H4] (rxn55169)